Organism: Rattus norvegicus
Source: CORUM 5.0

Subunits:
- Anxa6
- Fyn
- Ptk2b
- Rasa1

Complex: AnnexinVI-Fyn-Pyk2-RasGAP complex